Kinetic measurements of one enzymatic reaction
Bacillus subtilis: protein-tyrosine-phosphatase (EC 3.1.3.48), yfkJ (O35016). Source: In vitro characterization of the Bacillus subtilis protein tyrosine phosphatase YwqE (PMID 15866923).
  forward direction; rate law Michaelis-Menten; recombinant; pH 6, 30 °C; Km(Proteine tyrosine phosphate) 0.000608 ± 9.4e-05 M, kcat 0.061 ± 0.005 s^-1, concentration(unknown compound) 2e-06 M, concentration(Proteine tyrosine phosphate) 0 to 0.001 M
Bacillus subtilis: protein-tyrosine-phosphatase (EC 3.1.3.48), ywlE (P39155). Source: In vitro characterization of the Bacillus subtilis protein tyrosine phosphatase YwqE (PMID 15866923).
  forward direction; rate law Michaelis-Menten; recombinant; pH 5.5, 30 °C; kcat 0.017 ± 0.003 s^-1, Km(Proteine tyrosine phosphate) 0.001267 ± 0.000528 M, concentration(unknown compound) 4e-06 M, concentration(Proteine tyrosine phosphate) 0 to 0.004 M
Bacillus subtilis: protein-tyrosine-phosphatase (EC 3.1.3.48), ywqE (P96717). Source: In vitro characterization of the Bacillus subtilis protein tyrosine phosphatase YwqE (PMID 15866923).
  forward direction; rate law Michaelis-Menten; recombinant; pH 8, 30 °C; concentration(Proteine tyrosine phosphate) 0 to 0.001 M, kcat 0.028 ± 0.001 s^-1, concentration(unknown compound) 1.44e-06 M, Km(Proteine tyrosine phosphate) 0.0001 ± 1.2e-05 M
  forward direction; rate law Michaelis-Menten; recombinant; pH 8, 30 °C; kcat 0.016 ± 0.001 s^-1, Km(Proteine tyrosine phosphate) 5.4e-05 ± 8e-06 M, concentration(Proteine tyrosine phosphate) 0 to 0.001 M

Reaction: H2O + Proteine tyrosine phosphate <-> Phosphate + Protein tyrosine (SABIO-RK)